Regulation of cell signaling pathways involved in cancers by KDM2B
The critical role of histone lysine demethylase KDM2B in cancer. Meina Yan, et al. Am J Transl Res. 2018;10(8):2222-2233. PMC6129528, F4

Regulation of cell signaling pathways involved in cancers by KDM2B. First, the activation of FGF-2-KDM2B-EZH2 pathway contributes to cell proliferation, migration, angiogenesis and self-renewal of cancer stem cells. Second, KDM2B inhibits cell apoptosis by repressing c-Fos/c-FLIP pathway. Finally, KDM2B also activates PI3K/Akt/mTOR pathway and inhibits P53 pathway in cancers. In contrast, KDM2B also inhibits Wnt/β-catenin signaling pathway by inducing degradation of β-catenin.

Automatic matches of the figure's words to Homo sapiens gene names (unchecked): CTNNB1, KDM2B, EZH2, MTOR
